Tetrahydrofolate Interconversion 3 (Mouse)
Organism: Mus musculus
Type: Gene Ontology causal activity model

Activities in causal order:
1. glycine hydroxymethyltransferase activity, enabled by Shmt2 [mutant phenotype: PMID 34383924]
   occurs in: mitochondrial matrix [PMID 34383924]
   part of: tetrahydrofolate interconversion (part of formate biosynthetic process) [PMID 34383924]
   provides input for step 2 (Mthfd2 methylenetetrahydrofolate dehydrogenase (NAD+) activity)

2. methylenetetrahydrofolate dehydrogenase (NAD+) activity, enabled by Mthfd2 [mutant phenotype: PMID 12024029]
   5,10-methylenetetrahydrofolate(2-) + NAD(1-) => (6R)-5,10-methenyltetrahydrofolate + NADH(2-)
   occurs in: mitochondrial matrix [PMID 12024029]
   part of: tetrahydrofolate interconversion (part of formate biosynthetic process) [PMID 12024029, PMID 19948730]
   provides input for step 3 (Mthfd2 methenyltetrahydrofolate cyclohydrolase activity)

3. methenyltetrahydrofolate cyclohydrolase activity, enabled by Mthfd2 [mutant phenotype: PMID 16150419]
   water + (6R)-5,10-methenyltetrahydrofolate => 10-formyltetrahydrofolate(2-)
   occurs in: mitochondrial matrix [PMID 12024029]
   part of: tetrahydrofolate interconversion (part of formate biosynthetic process) [PMID 16150419, PMID 19948730]
   provides input for step 4 (Mthfd1l formate-tetrahydrofolate ligase activity)

4. formate-tetrahydrofolate ligase activity, enabled by Mthfd1l [mutant phenotype: PMID 23267094, PMID 29483189]
   hydrogenphosphate + ADP(3-) + 10-formyltetrahydrofolate(2-) => (6S)-5,6,7,8-tetrahydrofolic acid + ATP(4-) + formate
   occurs in: mitochondrial matrix [PMID 29483189]
   part of: tetrahydrofolate interconversion (part of formate biosynthetic process) [PMID 23267094]
   provides input for step 5 (transporter activity)

5. transporter activity
   ends in: cytosol
   part of: formate biosynthetic process
   primary input: formate
   starts from: mitochondrial matrix

Gene products: Mthfd1l, Mthfd2, Shmt2